MNXR159314: 2-lysophosphatidylcholine O-acyl transferase (16:0/20:4(5Z,8Z,11Z,14Z))

Reaction: 1-16:0-2-lysophosphatidylcholine + (5Z,8Z,11Z,14Z)-eicosatetraenoyl-CoA = Phosphatidylcholine(16:0/20:4(5Z,8Z,11Z,14Z)) + CoA
Not balanced or not checked.

The same reaction in each source database:
- BiGG LPCAT_PALM_ARA_sn2_c (2-lysophosphatidylcholine O-acyl transferase (16:0/20:4(5Z,8Z,11Z,14Z))): Coenzyme A + Phosphatidylcholine(16:0/20:4(5Z,8Z,11Z,14Z)) = C20:4-CoA + 1-16:0-2-lysophosphatidylcholine
